Transglutaminase-2 in cell adhesion
Transglutaminase-2 in cell adhesion. Evelyn Png, et al. Cell Adh Migr. 2013 Sep 1;7(5):412-417. PMC3903685, F2

Figure 2. This is a schematic to show the possible relationships between TG-2 and adhesion proteins. (A) If a more direct association between TG-2 and a particular protein, for example, paxillin, can be demonstrated (orange solid line); but lack of association between TG-2 and other adhesion proteins (purple solid line), one can postulate that the signaling pathway is more likely to be TG2-paxillin. Although one cannot exclude simultaneous signaling between TG-2 and vinculin, etc., these effects may be more likely indirect via other intermediates. Conversely, it may also be possible to have a scenario where the TG-2 influences FAK (B), or vinculin (C) more directly than paxillin, suggesting alternative primary axes of signaling.
